alpha,alpha-trehalase
EC 3.2.1.28
Class: Hydrolases > Glycosylases > Glycosidases, i.e. enzymes that hydrolyse O- and S-glycosyl compounds
Systematic name: alpha,alpha-trehalose glucohydrolase
Also called: trehalase

Reaction
* alpha,alpha-trehalose + H2O = beta-D-glucose + alpha-D-glucose

Reactions in KEGG
* Trehalose + H2O <=> 2 D-Glucose (R06103)
* alpha,alpha-Trehalose + H2O <=> 2 D-Glucose (R00010)

Substrates
* alpha,alpha-trehalose; H2O

Products
* beta-D-glucose; alpha-D-glucose

Pathways
* Starch and sucrose metabolism (map00500)
* Metabolic pathways (map01100)
* Biosynthesis of secondary metabolites (map01110)

Comment
* The enzyme is an anomer-inverting glucosidase that catalyses the hydrolysis of the alpha-glucosidic O-linkage of alpha,alpha-trehalose, releasing initially equimolar amounts of alpha- and beta-D-glucose. It is widely distributed in microorganisms, plants, invertebrates and vertebrates.

Orthologs
* alpha,alpha-trehalase (K22934)
* alpha,alpha-trehalase (TREH, treA, K01194): human TREH; budding yeast NTH2, NTH1, ATH1; Arabidopsis TRE1; E. coli treA, treF
* alpha,alpha-trehalase (ATH1, K28899): budding yeast ATH1

History
* EC 3.2.1.28 created 1961, modified 2012

References
* Myrback K and Ortenblad B. Trehalose und Hefe. II. Trehalasewirkung von Hefepraparaten. Biochem Z 291:61-69 (1937)
* KALF GF and RIEDER SV. The purification and properties of trehalase. J Biol Chem 230:691-8 (1958) PMID:13525386
* Hehre EJ et al. Trehalase: stereocomplementary hydrolytic and glucosyl transfer reactions with alpha- and beta-D-glucosyl fluoride. Biochemistry 21:3090-7 (1982) PMID:7104311
* Mori H et al. Catalytic reaction mechanism based on alpha-secondary deuterium isotope effects in hydrolysis of trehalose by European honeybee trehalase. Biosci Biotechnol Biochem 73:2466-73 (2009) PMID:19897915
